# ATM (ataxia telangiectasia mutated)

Organism: Mus musculus
Source: Phospho.ELM

Substrates and sites (1):
- H2ax (H2A.X variant histone): S140 PAVGKKASQASQEY; PMID 11571274
